The Pentose Phosphate Pathway () and the shunt pathway to gadusol
De novo synthesis of a sunscreen compound in vertebrates. Andrew R Osborn, et al. eLife. 2015;4:e05919. PMC4426668, F2

DOI: http://dx.doi.org/10.7554/eLife.05919.016
